# FMN
KEGG compound C00061
Also called: Riboflavin-5-phosphate; Flavin mononucleotide

## Properties
- Formula: C17H21N4O9P
- Exact mass: 456.1046
- Mol weight: 456.34

## Reactions
- Ethylnitronate + Oxygen + Reduced FMN <=> Acetaldehyde + Nitrite + FMN + H2O (R00025, EC 1.13.12.16)
- FAD + H2O <=> AMP + FMN (R00160, EC 3.6.1.18, 3.6.1.9)
- ATP + FMN <=> Diphosphate + FAD (R00161, EC 2.7.7.2)
- FMN + H2O <=> Riboflavin + Orthophosphate (R00548, EC 3.1.3.102, 3.1.3.2)
- ATP + Riboflavin <=> ADP + FMN (R00549, EC 2.7.1.26)
- D-Glucose 1-phosphate + Riboflavin <=> D-Glucose + FMN (R00550, EC 2.7.1.42)
- (+)-Bornane-2,5-dione + Reduced FMN + Oxygen <=> 5-Oxo-1,2-campholide + FMN + H2O (R04102, EC 1.14.14.108)
- 2 Cob(II)yrinate a,c diamide + Reduced FMN <=> 2 Cob(I)yrinate a,c diamide + FMN + 2 H+ (R05218, EC 1.16.8.-)
- Reduced FMN + NAD+ <=> FMN + NADH + H+ (R05705, EC 1.5.1.36, 1.5.1.39)
- Reduced FMN + NADP+ <=> FMN + NADPH + H+ (R05706, EC 1.5.1.38, 1.5.1.39)
- Alkanesulfonate + Reduced FMN + Oxygen <=> Aldehyde + FMN + Sulfite + H2O (R07210, EC 1.14.14.5)
- (S)-Mandelate + FMN <=> alpha-Oxo-benzeneacetic acid + Reduced FMN (R07664, EC 1.1.99.31)
- CTP + Riboflavin <=> CDP + FMN (R08574, EC 2.7.1.161)
- 4-(gamma-L-Glutamylamino)butanoyl-[acp] + Reduced FMN + Oxygen <=> 4-(gamma-L-Glutamylamino)-(2S)-2-hydroxybutanoyl-[acp] + FMN + H2O (R08908, EC 1.14.14.13)
- Dihydrokalafungin dihydroquinone form + Reduced FMN + Oxygen <=> DHKred-OH + FMN + H2O (R09313, EC 1.14.14.-)
- 6-Deoxydihydrokalafungin + Reduced FMN + Oxygen <=> Dihydrokalafungin + FMN + H2O (R09314, EC 1.14.14.-)
- 2-Amino-2-deoxyisochorismate + FMN <=> 3-(1-Carboxyvinyloxy)anthranilate + Reduced FMN (R09559, EC 1.3.8.16)
- Nitrilotriacetic acid + Reduced FMN + Oxygen <=> Iminodiacetate + Glyoxylate + FMN + H2O (R09798, EC 1.14.14.10)
- 3-Hydroxy-9,10-secoandrosta-1,3,5(10)-triene-9,17-dione + Reduced FMN + Oxygen <=> 3,4-Dihydroxy-9,10-secoandrosta-1,3,5(10)-triene-9,17-dione + FMN + H2O (R09819, EC 1.14.14.12)
- Uracil + Reduced FMN + Oxygen <=> (Z)-3-Ureidoacrylate peracid + FMN (R09936, EC 1.14.99.46)
- Thymine + Reduced FMN + Oxygen <=> (Z)-2-Methylureidoacrylate peracid + FMN (R09937, EC 1.14.99.46)
- Dimethyl sulfone + 2 Reduced FMN + 2 Oxygen <=> Methanesulfonic acid + Formaldehyde + 2 FMN + 2 H2O (R10203, EC 1.14.14.35)
- Methanesulfonic acid + Reduced FMN + Oxygen <=> FMN + Sulfite + H2O + Formaldehyde (R10206, EC 1.14.14.34, 1.14.14.5)
- Long-chain aldehyde + Reduced FMN + Oxygen <=> Long-chain fatty acid + hn + FMN + H2O (R10551, EC 1.14.14.3)
- Dibenzothiophene + Reduced FMN + Oxygen <=> Dibenzothiophene-5-oxide + FMN + H2O (R11161, EC 1.14.14.21)
- Dibenzothiophene-5-oxide + Reduced FMN + Oxygen <=> Dibenzothiophene-5,5-dioxide + FMN + H2O (R11162, EC 1.14.14.21)
- Dibenzothiophene + 2 Reduced FMN + 2 Oxygen <=> Dibenzothiophene-5,5-dioxide + 2 FMN + 2 H2O (R11163, EC 1.14.14.21)
- Dibenzothiophene-5,5-dioxide + Reduced FMN + Oxygen + NADH <=> 2'-Hydroxybiphenyl-2-sulfinate + FMN + H2O + NAD+ + H+ (R11164, EC 1.14.14.22)
- 2-Methylpropanamine + Reduced FMN + Oxygen <=> N-(2-Methylpropanyl)hydroxylamine + FMN + H2O (R11404, EC 1.14.14.30)
- EDTA + Reduced FMN + Oxygen <=> Ethylenediaminetriacetic acid + Glyoxylate + FMN + H2O (R11454, EC 1.14.14.33)
- Ethylenediaminetriacetic acid + Reduced FMN + Oxygen <=> Ethylenediamine-N,N'-diacetic acid + Glyoxylate + FMN + H2O (R11455, EC 1.14.14.33)
- EDTA + 2 Reduced FMN + 2 Oxygen <=> Ethylenediamine-N,N'-diacetic acid + 2 Glyoxylate + 2 FMN + 2 H2O (R11456, EC 1.14.14.33)
- Dimethyl sulfone + Reduced FMN + Oxygen <=> Methanesulfinic acid + Formaldehyde + FMN + H2O (R11457, EC 1.14.14.35)
- L-Glutamate + FMN + Oxygen + H2O + 3 Acceptor <=> 2-Oxoglutarate + 8-Amino-8-demethylriboflavin 5'-phosphate + CO2 + 3 Reduced acceptor (R11960, EC 2.6.1.114)
- FMN + Oxygen <=> 8-Demethyl-8-formylriboflavin 5'-phosphate + H2O (R11961, EC 2.6.1.114)
- (-)-Bornane-2,5-dione + Reduced FMN + Oxygen <=> (-)-5-Oxo-1,2-campholide + FMN + H2O (R12149, EC 1.14.14.155)
- FMN-N5-oxide + NADH <=> FMN + H2O + NAD+ + H+ (R12539, EC 1.14.14.22, 1.14.99.46)
- Uracil + Reduced FMN + Oxygen + NADH <=> Ureidoacrylate + H2O + FMN + NAD+ + H+ (R12544, EC 1.14.99.46)
- Thymine + Reduced FMN + Oxygen + NADH <=> Methylureidoacrylate + H2O + FMN + NAD+ + H+ (R12546, EC 1.14.99.46)
- Coenzyme F420-0 + FMN <=> Dehydro coenzyme F420-0 + Reduced FMN (R12720, EC 1.3.8.17)
- Sulfoquinovose + Reduced FMN + Oxygen <=> 6-Dehydro-D-glucose + FMN + Sulfite + H2O (R13017, EC 1.14.14.181)
- 2 ATP + 2 L-Glutamine + 2 FMN <=> 2 AMP + 2 Diphosphate + 2 3-Amino-1,5-dihydropyridine-2,6-dione + 2 Reduced FMN (R13353, EC 4.3.3.9)
- 2 ATP + 2 L-Glutamine + Oxygen + 2 FMN <=> 2 AMP + 2 Diphosphate + Indigoidine + 2 H2O + 2 Reduced FMN (R13355, EC 4.3.3.9)
- 6-Sulfo-alpha-D-quinovose + Reduced FMN + Oxygen <=> 6-Dehydro-D-glucose + FMN + Sulfite + H2O (R13569, EC 1.14.14.181)
- 6-Sulfo-beta-D-quinovose + Reduced FMN + Oxygen <=> 6-Dehydro-D-glucose + FMN + Sulfite + H2O (R13570, EC 1.14.14.181)

## Pathways
- Riboflavin metabolism (map00740)
- Biosynthesis of various antibiotics (map00998)
- Biosynthesis of type II polyketide products (map01057)
- Metabolic pathways (map01100)
- Biosynthesis of secondary metabolites (map01110)
- Biosynthesis of cofactors (map01240)
- Vitamin digestion and absorption (map04977)

## Modules
- Riboflavin biosynthesis, plants and bacteria, GTP => riboflavin/FMN/FAD (M00125)
- Roseoflavin biosynthesis, FMN => roseoflavin (M00890)
- Riboflavin biosynthesis, fungi, GTP => riboflavin/FMN/FAD (M00911)

## Classification
- Compounds with biological roles > Vitamins and cofactors > Cofactors > Coenzymes
- Risk category of Japanese OTC drugs > Third-class OTC drugs > Inorganic and organic chemicals > Riboflavin sodium phosphate

## Cross-references
- CAS: 146-17-8
- PubChem: 3361
- ChEBI: 17621
- KNApSAcK: C00019686
- PDB-CCD: FMN[PDBj]
- J-GLOBAL: J30.175B
